Mitotic spindle
Organism: Homo sapiens
Source: HPA subcellular, additional location

Members (12):
ARHGAP6, BIRC6, CDC25B, DHRSX, DLGAP5, FKBPL, NID1, NXPH3, PPP1R3E, PRICKLE4, RPLP2, TNFRSF17